EC 3.1.1.113: ethyl acetate hydrolase

Reaction catalysed:
- ethyl acetate + H2O = ethanol + acetate + H(+)
Comments:
- The enzyme, characterized from Pseudomonas strains, is involved in degradation of short chain alkyl methyl ketones.
Class: Hydrolases (EC 3.-.-.-) > Acting on ester bonds (EC 3.1.-.-) > Carboxylic ester hydrolases (EC 3.1.1.-)
Rhea reactions: ethyl acetate + H2O = ethanol + acetate + H(+) (RHEA:58148)

Swiss-Prot proteins (2 in 2 organisms):
- Pseudomonas putida (Arthrobacter siderocapsulatus): estZ (Q8KQK1)
- Pseudomonas veronii: mekB (Q0MRG5)
